Caption: Biosynthetic pathway and patterns of accumulation of major flavonoids in different carrot genotypes. Indicated flavonoids were quantified in carrot leaf samples in a 3-year evaluation. Heat maps show fold changes in the accumulation of each flavonoid among the H1, Boléro, I2 and K3 genotypes, presented from left to right. Fold changes are indicated according to the scale bar and were calculated for each compound based on the content in the H1 genotype (auto-scaled values). The biosynthetic pathway was based on the KEGG « Flavone and flavonol biosynthesis » pathway (map00944, Kanehisa et al., 2017).
Paper: Link between carrot leaf secondary metabolites and resistance to Alternaria dauci. Claude Koutouan, et al. Sci Rep. 2018;8:13746. PMC6137067, F3
Pathway figure: Biosynthetic pathway and patterns of accumulation of major flavonoids in different carrot genotypes
